# probable enoyl-CoA hydratase/isomerase (PA1240)

Organism: Pseudomonas aeruginosa PAO1
Location: Cytoplasmic
General function: metabolic process
Specific function: catalytic activity